Aph1a-Psen1-Ncstn complex
Organism: Rattus norvegicus
Source: CORUM 5.0

Subunits:
1. Aph1a
2. Ncstn
3. Psen1